Reaction: acetyl-CoA (MNXM1104266) + S-(4-hydroxy-nonenal-3-yl)-L-cysteine (MNXM97282) = H(+) (MNXM1) + CoA (MNXM727276) + 4-hydroxy-2-nonenal-N-acetyl-L-cysteine (MNXM97409)
Mass and charge balanced.

The same reaction in each source database:
- MetaCyc: S-(4-hydroxy-nonenal-3-yl)-L-cysteine + acetyl-CoA => 4-hydroxy-2-nonenal-N-acetyl-L-cysteine + coenzyme A + H+
- ModelSEED: Acetyl-CoA + 4-hydroxy-2-nonenal-[L-Cys] conjugate = CoA + H+ + 2-acetamido-3-[(4-hydroxy-1-oxononan-3-yl)sulfanyl]propanoate

Names: cysteine-S-conjugate N-acetyltransferase
EC numbers: 2.3.1.80 (cysteine-S-conjugate N-acetyltransferase)
Source identifiers: MetaCyc RXN-13678, ModelSEED rxn42224
MetaNetX MNXR118241
